MNXR157245: Fatty acid CoA thioesterase heptanoate

Reaction: Heptanoate (MNXM1093203) + CoA (MNXM727276) = Heptanoyl-COA (MNXM1093205) + H2O (WATER)
Not balanced or not checked.
Compounds:
- Heptanoate (MNXM1093203; biggM:hpta)
- CoA (MNXM727276; chebi:57287), C21H32N7O16P3S, charge -4, SMILES CC(C)(COP(=O)([O-])OP(=O)([O-])OC[C@H]1O[C@@H](N2C=NC3=C2N=CN=C3N)[C@H](O)[C@@H]1OP(=O)([O-])[O-])[C@@H](O)C(=O)NCCC(=O)NCCS
- Heptanoyl-COA (MNXM1093205; biggM:hptcoa)
- H2O (WATER; mnx:WATER), H2O, charge 0, SMILES [H]O[H]

The same reaction in each source database:
- BiGG FACOAE70 (Fatty acid CoA thioesterase heptanoate): Coenzyme A + H+ + Heptanoate = H2O H2O + Heptanoyl-COA
